P38A
Homo sapiens, PhosphoSitePlus kinase-substrate dataset

Notation: residue and position, then seven residues on each side, with modifiable residues in lower case

Substrates (1):
- KAT5 (lysine acetyltransferase 5): T158 VEVVsPAtPVPSETA (in vitro, no information kinase)
